Data on one enzyme class from the literature (BRENDA)
Reaction: [protein]-Npi-phospho-L-histidine + N-acetyl-D_muramate[side 1] = [protein]-L-histidine + N-acetyl-D-muramate 6-phosphate[side 2]

Litzinger, S.; Duckworth, A.; Nitzsche, K.; Risinger, C.; Wittmann, V.; Mayer, C. Muropeptide rescue in Bacillus subtilis involves sequential hydrolysis by beta-N-acetylglucosaminidase and N-acetylmuramyl-L-alanine amidase (2010), J. Bacteriol., 192, 3132-3143.
Organisms: Bacillus subtilis, Bacillus subtilis 168
Natural substrates and products: [protein]-Npi-phospho-L-histidine + N-acetylmuramate[side 1] -> [protein]-L-histidine + N-acetylmuramate 6-phosphate[side 2] [Bacillus subtilis, Bacillus subtilis 168]

Jaeger, T.; Arsic, M.; Mayer, C. Scission of the lactyl ether bond of N-acetylmuramic acid by Escherichia coli etherase (2005), J. Biol. Chem., 280, 30100-30106.
Organisms: Escherichia coli
Natural substrates and products: [protein]-Npi-phospho-L-histidine + N-acetylmuramate[side 1] -> [protein]-L-histidine + N-acetylmuramate 6-phosphate[side 2]
Localisation: cytoplasmic membrane

Dahl, U.; Jaeger, T.; Nguyen, B.T.; Sattler, J.M.; Mayer, C. Identification of a phosphotransferase system of Escherichia coli required for growth on N-acetylmuramic acid (2004), J. Bacteriol., 186, 2385-2392.
Organisms: Escherichia coli
Natural substrates and products: [protein]-Npi-phospho-L-histidine + N-acetylmuramate[side 1] -> [protein]-L-histidine + N-acetylmuramate 6-phosphate[side 2]
Function: malfunction (murP deletion mutants are unable to grow on N-acetylmuramic acid as the sole source of carbon)
Subunits: x * 37000, His6-tagged enzyme, SDS-PAGE
Molecular weight: 37000 Da (x * 37000, His6-tagged enzyme, SDS-PAGE)

Enzyme: EC 2.7.1.192: protein-Npi-phosphohistidine-N-acetylmuramate phosphotransferase.
Class: Transferases > Transferring phosphorus-containing groups > Phosphotransferases with an alcohol group as acceptor
Synonyms: EIINAcMur, IISga, Mur-NAc-PTS, MurNAc-PTS, MurNAc-specific phosphotransferase system, murP
KEGG pathways: Amino sugar and nucleotide sugar metabolism
Litzinger 2010, Names used: MurNAc-specific phosphotransferase system [Bacillus subtilis]; murP [Bacillus subtilis]
Jaeger 2005, Protein: murP (P77272)
Jaeger 2005, Names used: Mur-NAc-PTS; MurNAc-specific phosphotransferase system; murP
Dahl 2004, Names used: MurNAc-PTS; murP